A compound

[Properties]
* Formula: C20H28O3
* Exact mass: 316.2038
* Mol weight: 316.43

[Classification]
* Phytochemical compounds > Terpenoids > Diterpenoids (C20) > Abietanes

The compound described above: Royleanone
KEGG compound C09182

[Cross-references]
* CAS: 6812-87-9
* PubChem: 11374
* ChEBI: 8904
* KNApSAcK: C00003480
* J-GLOBAL: J16.190J
